MNXR129772: holo-[acyl-carrier-protein] synthase

Reaction: adenosine 3',5'-bisphosphate (MNXM1103458) + thioacetate (MNXM4845) = acetyl-CoA (MNXM1104266) + [Lipoyl-carrier protein]-L-lysine (MNXM91491)
Not balanced or not checked.
EC numbers: 2.7.8.7 (holo-[acyl-carrier-protein] synthase)

The same reaction in each source database:
- SABIO-RK 10497: Acetyl-CoA + Apo-[acyl-carrier protein] = Adenosine 3',5'-bisphosphate + Acetyl-[acyl-carrier protein]
